Pathway figure: Metabolic pathway involving carnitine palmitoyltransferase I (CPT1) and O-long-chain-acyl-L-carnitine
Paper: Amino Acid and Acylcarnitine Levels in Chronic Patients with Schizophrenia: A Preliminary Study. Irina A. Mednova, et al. Metabolites. 2021 Jan;11(1):34. PMC7824812, F1

Caption: Metabolic pathway involving carnitine palmitoyltransferase I (CPT1) and O-long-chain-acyl-L-carnitine. The scheme is taken from the online resource metacyc.org with EC number 2.3.1.21. The Hs-CPT1C is associated with brain isoform of carnitine O-palmitoyltransferase 1.
